iberiotoxin
Sus scrofa, Comparative Toxicogenomics Database, MeSH C064719

Effects on cell and tissue processes:
- iberiotoxin inhibits the reaction [15-Hydroxy-11 alpha,9 alpha-(epoxymethano)prosta-5,13-dienoic Acid results in decreased vasodilation], in Coronary Vessels (PMID 25576686)
